MNXR149462: R06288

Reaction: chlorophyll a = divinyl chlorophyll a
Not balanced or not checked.
Compounds:
- chlorophyll a (MNXM1108239; chebi:18230), C55H72MgN4O5, charge 0, SMILES C=CC1=C2C=C3C(C)=C(CC)C4=[N+]3[Mg-2]35N2C(=C1C)C=C1[C@@H](C)[C@H](CCC(=O)OC/C=C(\C)CCC[C@H](C)CCC[C@H](C)CCCC(C)C)C(=[N+]13)C1=C2C(=C(C)C(=C4)N25)C(=O)[C@@H]1C(=O)OC
- divinyl chlorophyll a (MNXM739895; chebi:73113), C55H70MgN4O5, charge 0, SMILES C=CC1=C(C)C2=CC3=C(C=C)C(C)=C4C=C5[C@@H](C)[C@H](CCC(=O)OC/C=C(\C)CCC[C@H](C)CCC[C@H](C)CCCC(C)C)C6=[N+]5[Mg-2]5(N43)N3C(=CC1=[N+]25)C(C)=C1C(=O)[C@H](C(=O)OC)C6=C13

The same reaction in each source database:
- KEGG R06288: Divinylchlorophyll a <=> Chlorophyll a
- ModelSEED rxn04164 (R06288): 2 H+ + Divinylchlorophyll a = Chlorophyll a
